Air Pollutants (part 39 of 72)
Homo sapiens, Comparative Toxicogenomics Database, MeSH D000393

- [Air Pollutants results in increased abundance of Particulate Matter] which results in decreased expression of MYL6 mRNA (PMID 38156290)
- [Air Pollutants results in increased abundance of Particulate Matter analog] which results in decreased expression of MYL9 mRNA (PMID 38156290)
- [Air Pollutants results in increased abundance of Particulate Matter] which results in decreased expression of MYL9 mRNA (PMID 38200189)
- [Air Pollutants results in increased abundance of Particulate Matter] which results in increased expression of MYL9 mRNA (PMID 37586242)
- [Air Pollutants results in increased abundance of Particulate Matter] which results in decreased expression of MYLIP mRNA (PMID 38156290)
- [Air Pollutants results in increased abundance of [Acrolein co-treated with methacrylaldehyde co-treated with alpha-pinene co-treated with Ozone]] which results in increased oxidation of MYLK mRNA (PMID 32699268)
- [Air Pollutants results in increased abundance of Particulate Matter analog] which results in decreased expression of MYLK mRNA (PMID 38156290)
- [Air Pollutants results in increased abundance of Particulate Matter] which results in decreased expression of MYLK mRNA (PMID 38156290)
- [Air Pollutants results in increased abundance of [Acrolein co-treated with methacrylaldehyde co-treated with alpha-pinene co-treated with Ozone]] which results in increased oxidation of MYO10 mRNA (PMID 32699268)
- [Air Pollutants results in increased abundance of Ozone] which affects the expression of MYO15B mRNA (PMID 35430440)
- [Air Pollutants results in increased abundance of Particulate Matter analog] which results in decreased expression of MYO18A mRNA (PMID 38156290)
- [Air Pollutants results in increased abundance of Particulate Matter] which results in decreased expression of MYO18A mRNA (PMID 38156290)
- [Air Pollutants results in increased abundance of [Acrolein co-treated with methacrylaldehyde co-treated with alpha-pinene co-treated with Ozone]] which results in increased expression of MYO1C mRNA (PMID 32699268)
- [Air Pollutants results in increased abundance of Particulate Matter] which results in increased expression of MYO1D mRNA (PMID 37586242)
- [Air Pollutants results in increased abundance of Ozone] which affects the expression of MYO1F mRNA (PMID 35430440)
- [Air Pollutants results in increased abundance of Particulate Matter] which results in increased expression of MYO1G mRNA (PMID 37586242)
- [Air Pollutants results in increased abundance of Particulate Matter] which results in increased expression of MYO5B mRNA (PMID 38156290)
- [Smoke results in increased abundance of Air Pollutants] which results in increased expression of MYO5B mRNA (PMID 38245732)
- [Air Pollutants results in increased abundance of Ozone] which affects the expression of MYO7A mRNA (PMID 35430440)
- [[Coal results in increased abundance of Smoke] which results in increased abundance of Air Pollutants] which results in decreased expression of MYO9A mRNA (PMID 26468118)
- [Air Pollutants results in increased abundance of [Acrolein co-treated with methacrylaldehyde co-treated with alpha-pinene co-treated with Ozone]] which results in decreased expression of MYO9B mRNA (PMID 32699268)
- [Air Pollutants results in increased abundance of Ozone] which affects the expression of MYO9B mRNA (PMID 35430440)
- [Smoke results in increased abundance of Air Pollutants] which results in increased expression of MYO9B mRNA (PMID 38245732)
- [Air Pollutants results in increased abundance of Particulate Matter analog] which results in decreased expression of MYORG mRNA (PMID 38156290)
- [Air Pollutants results in increased abundance of Particulate Matter] which results in decreased expression of MYORG mRNA (PMID 38156290)
- [[Vehicle Emissions results in increased abundance of Air Pollutants] which results in increased abundance of Nitrogen Dioxide] which affects the methylation of MYT1L gene (PMID 38573328)
- [Air Pollutants results in increased abundance of Particulate Matter] which results in increased expression of MZB1 mRNA (PMID 37586242)
- [Air Pollutants results in increased abundance of Particulate Matter] which results in decreased expression of MZT1 mRNA (PMID 37586242)
- [Smoke results in increased abundance of Air Pollutants] which results in decreased expression of MZT1 mRNA (PMID 38245732)
- [Air Pollutants results in increased abundance of Particulate Matter] which results in decreased expression of N4BP2 mRNA (PMID 37586242)
- [Air Pollutants results in increased abundance of Particulate Matter] which results in increased expression of N4BP2 mRNA (PMID 38156290)
- [Air Pollutants results in increased abundance of [Acrolein co-treated with methacrylaldehyde co-treated with alpha-pinene co-treated with Ozone]] which results in increased oxidation of NAA10 mRNA (PMID 32699268)
- [Air Pollutants results in increased abundance of Ozone] which affects the expression of NAA10 mRNA (PMID 35430440)
- [Air Pollutants results in increased abundance of [Acrolein co-treated with methacrylaldehyde co-treated with alpha-pinene co-treated with Ozone]] which results in increased expression of NAA38 mRNA (PMID 32699268)
- [Air Pollutants results in increased abundance of Particulate Matter] which results in decreased expression of NAA38 mRNA (PMID 37586242, 38156290)
- [Air Pollutants results in increased abundance of Particulate Matter] which results in decreased expression of NAA40 mRNA (PMID 37586242)
- [Air Pollutants results in increased abundance of [Acrolein co-treated with methacrylaldehyde co-treated with alpha-pinene co-treated with Ozone]] which results in increased expression of NAA50 mRNA (PMID 32699268)
- [Air Pollutants results in increased abundance of Particulate Matter] which results in decreased expression of NAA50 mRNA (PMID 37586242)
- [Air Pollutants results in increased abundance of Ozone] which affects the expression of NAA60 mRNA (PMID 35430440)
- [Air Pollutants results in increased abundance of Particulate Matter analog] which results in decreased expression of NAA80 mRNA (PMID 38156290)
- [Air Pollutants results in increased abundance of Particulate Matter] which results in decreased expression of NAA80 mRNA (PMID 38156290)
- [Air Pollutants results in increased abundance of Particulate Matter] which affects the methylation of NAALAD2 gene (PMID 35835166)
- [Air Pollutants results in increased abundance of Particulate Matter] which results in increased expression of NAALADL1 mRNA (PMID 38156290)
- [Smoke results in increased abundance of Air Pollutants] which results in decreased expression of NAB1 mRNA (PMID 38245732)
- [Air Pollutants results in increased abundance of [Acrolein co-treated with methacrylaldehyde co-treated with alpha-pinene co-treated with Ozone]] which results in decreased expression of NABP1 mRNA (PMID 32699268)
- [Air Pollutants results in increased abundance of Ozone] which affects the expression of NABP1 mRNA (PMID 35430440)
- [Air Pollutants results in increased abundance of Particulate Matter] which results in decreased expression of NABP1 mRNA (PMID 37586242)
- [Smoke results in increased abundance of Air Pollutants] which results in decreased expression of NABP2 mRNA (PMID 38245732)
- [Air Pollutants results in increased abundance of [Acrolein co-treated with methacrylaldehyde co-treated with alpha-pinene co-treated with Ozone]] which results in increased expression of NACA mRNA (PMID 32699268)
- [Air Pollutants results in increased abundance of Particulate Matter] which results in decreased expression of NACAD mRNA (PMID 38156290)
- [Air Pollutants results in increased abundance of Ozone] which affects the expression of NACC1 mRNA (PMID 35430440)
- [Air Pollutants results in increased abundance of Particulate Matter] which results in increased expression of NACC1 mRNA (PMID 37586242)
- [Air Pollutants results in increased abundance of [Acrolein co-treated with methacrylaldehyde co-treated with alpha-pinene co-treated with Ozone]] which results in decreased expression of NACC2 mRNA (PMID 32699268)
- [Air Pollutants results in increased abundance of Ozone] which affects the expression of NACC2 mRNA (PMID 35430440)
- [Air Pollutants results in increased abundance of Ozone] which affects the expression of NADK mRNA (PMID 35430440)
- [Air Pollutants results in increased abundance of [Acrolein co-treated with methacrylaldehyde co-treated with alpha-pinene co-treated with Ozone]] which results in decreased expression of NADK2 mRNA (PMID 32699268)
- [Smoke results in increased abundance of Air Pollutants] which results in decreased expression of NADK2 mRNA (PMID 38245732)
- [Air Pollutants results in increased abundance of Ozone] which affects the expression of NAE1 mRNA (PMID 35430440)
- [Air Pollutants results in increased abundance of Particulate Matter] which results in decreased expression of NAE1 mRNA (PMID 37586242)
- [Air Pollutants results in increased abundance of Particulate Matter] which results in decreased expression of NAF1 mRNA (PMID 37586242)
- [Air Pollutants results in increased abundance of Particulate Matter] which results in increased expression of NAF1 mRNA (PMID 38156290)
- [Air Pollutants results in increased abundance of Particulate Matter] which results in decreased expression of NAGK mRNA (PMID 37586242)
- [Air Pollutants results in increased abundance of Particulate Matter analog] which results in decreased expression of NAGLU mRNA (PMID 38156290)
- [Air Pollutants results in increased abundance of Particulate Matter analog] which results in increased expression of NAGS mRNA (PMID 38156290)
- [Air Pollutants results in increased abundance of Particulate Matter analog] which results in increased expression of NAMPT mRNA (PMID 38156290)
- [Air Pollutants results in increased abundance of Particulate Matter] which results in increased expression of NAMPT mRNA (PMID 38156290)
- [Air Pollutants results in increased abundance of Particulate Matter] which results in decreased expression of NANOS1 mRNA (PMID 37586242)
- [Air Pollutants results in increased abundance of Particulate Matter] which results in decreased expression of NANP mRNA (PMID 37586242)
- [Air Pollutants results in increased abundance of Particulate Matter] which results in decreased expression of NAP1L1 mRNA (PMID 37586242)
- [Air Pollutants results in increased abundance of Particulate Matter] which results in decreased expression of NAP1L3 mRNA (PMID 37586242)
- [Air Pollutants results in increased abundance of Particulate Matter] which results in decreased expression of NAP1L5 mRNA (PMID 37586242)
- [Air Pollutants results in increased abundance of Particulate Matter] which results in increased expression of NAPB mRNA (PMID 38156290)
- [Air Pollutants results in increased abundance of Particulate Matter analog] which results in decreased expression of NAPEPLD mRNA (PMID 38156290)
- [Air Pollutants results in increased abundance of Particulate Matter] which results in decreased expression of NAPEPLD mRNA (PMID 38156290)
- [Smoke results in increased abundance of Air Pollutants] which results in decreased expression of NAPG mRNA (PMID 38245732)
- [Air Pollutants results in increased abundance of Particulate Matter] which results in decreased expression of NAPRT mRNA (PMID 38156290)
- [Smoke results in increased abundance of Air Pollutants] which results in increased expression of NAPRT mRNA (PMID 38245732)
- [Air Pollutants results in increased abundance of Particulate Matter] which results in decreased expression of NARF mRNA (PMID 38156290)
- [Air Pollutants results in increased abundance of [Acrolein co-treated with methacrylaldehyde co-treated with alpha-pinene co-treated with Ozone]] which results in increased expression of NARS1 mRNA (PMID 32699268)
- [Air Pollutants results in increased abundance of Particulate Matter] which results in decreased expression of NARS1 mRNA (PMID 37586242)
- [Air Pollutants results in increased abundance of Particulate Matter analog] which results in increased expression of NARS2 mRNA (PMID 38156290)
- [Air Pollutants results in increased abundance of Particulate Matter] which results in decreased expression of NARS2 mRNA (PMID 37586242)
- [Air Pollutants results in increased abundance of [Acrolein co-treated with methacrylaldehyde co-treated with alpha-pinene co-treated with Ozone]] which results in increased oxidation of NASP mRNA (PMID 32699268)
- [Air Pollutants results in increased abundance of [Acrolein co-treated with methacrylaldehyde co-treated with alpha-pinene co-treated with Ozone]] which results in increased expression of NAT1 mRNA (PMID 32699268)
- [Air Pollutants results in increased abundance of Ozone] which affects the expression of NAT1 mRNA (PMID 35430440)
- [Air Pollutants results in increased abundance of Particulate Matter] which results in decreased expression of NAT1 mRNA (PMID 37586242)
- [Air Pollutants results in increased abundance of Ozone] which affects the expression of NAT10 mRNA (PMID 35430440)
- [Air Pollutants results in increased abundance of Particulate Matter analog] which results in decreased expression of NAT14 mRNA (PMID 38156290)
- [Air Pollutants results in increased abundance of Particulate Matter] which results in decreased expression of NAT14 mRNA (PMID 38156290)
- [Smoke results in increased abundance of Air Pollutants] which results in increased expression of NAT14 mRNA (PMID 38245732)
- NAT2 gene SNP affects the susceptibility to [Air Pollutants results in increased abundance of Particulate Matter] (PMID 29681089)
- [Air Pollutants results in increased abundance of Particulate Matter] which results in increased expression of NAT8L mRNA (PMID 38156290)
- [[Coal results in increased abundance of Smoke] which results in increased abundance of Air Pollutants] which results in increased expression of NAV1 mRNA (PMID 26468118)
- [Air Pollutants results in increased abundance of Particulate Matter] which results in increased expression of NBAT1 mRNA (PMID 37586242)
- [Air Pollutants results in increased abundance of Particulate Matter analog] which results in increased expression of NBEA mRNA (PMID 38156290)
- [Air Pollutants results in increased abundance of Particulate Matter] which results in increased expression of NBEA mRNA (PMID 38156290)
- [Air Pollutants results in increased abundance of Ozone] which affects the expression of NBEAL2 mRNA (PMID 35430440)
- [Air Pollutants results in increased abundance of Particulate Matter] which results in decreased expression of NBEAL2 mRNA (PMID 38156290)
- [Air Pollutants results in increased abundance of Particulate Matter] which results in increased expression of NBEAL2 mRNA (PMID 37586242)
- [Air Pollutants results in increased abundance of Particulate Matter] which results in increased expression of NBEAP1 mRNA (PMID 37586242)
- [Air Pollutants results in increased abundance of [Acrolein co-treated with methacrylaldehyde co-treated with alpha-pinene co-treated with Ozone]] which results in increased oxidation of NBN mRNA (PMID 32699268)
- [Air Pollutants results in increased abundance of Ozone] which affects the expression of NBN mRNA (PMID 35430440)
- [Air Pollutants results in increased abundance of Ozone] which affects the expression of NBPF10 mRNA (PMID 35430440)
- [Air Pollutants results in increased abundance of Ozone] which affects the expression of NBPF11 mRNA (PMID 35430440)
- [Air Pollutants results in increased abundance of Particulate Matter] which results in increased expression of NBPF11 mRNA (PMID 38156290)
- [Smoke results in increased abundance of Air Pollutants] which results in increased expression of NBPF11 mRNA (PMID 38245732)
- [Air Pollutants results in increased abundance of Ozone] which affects the expression of NBPF14 mRNA (PMID 35430440)
- [Smoke results in increased abundance of Air Pollutants] which results in decreased expression of NBPF14 mRNA (PMID 38245732)
- [Air Pollutants results in increased abundance of [Acrolein co-treated with methacrylaldehyde co-treated with alpha-pinene co-treated with Ozone]] which results in increased expression of and results in increased oxidation of NBPF26 mRNA (PMID 32699268)
- [Air Pollutants results in increased abundance of Ozone] which affects the expression of NBPF3 mRNA (PMID 35430440)
- [Air Pollutants results in increased abundance of Particulate Matter analog] which results in increased expression of NBPF8 mRNA (PMID 38156290)
- [Air Pollutants results in increased abundance of Particulate Matter] which results in increased expression of NBPF8 mRNA (PMID 38156290)
- [Air Pollutants results in increased abundance of Ozone] which affects the expression of NBPF9 mRNA (PMID 35430440)
- [Smoke results in increased abundance of Air Pollutants] which results in decreased expression of NBPF9 mRNA (PMID 38245732)
- [Air Pollutants results in increased abundance of Particulate Matter] which results in increased expression of NBR2 mRNA (PMID 38156290)
- [Air Pollutants results in increased abundance of Particulate Matter] which results in decreased expression of NCAM1 mRNA (PMID 38156290)
- [Air Pollutants results in increased abundance of [Acrolein co-treated with methacrylaldehyde co-treated with alpha-pinene co-treated with Ozone]] which results in increased oxidation of NCAPD2 mRNA (PMID 32699268)
- [Air Pollutants results in increased abundance of Particulate Matter] which results in decreased expression of NCAPD2 mRNA (PMID 38156290)
- [Air Pollutants results in increased abundance of Particulate Matter] which results in decreased expression of NCAPD3 mRNA (PMID 37586242)
- [Air Pollutants results in increased abundance of Particulate Matter] which results in decreased expression of NCAPG2 mRNA (PMID 37586242)
- [Air Pollutants results in increased abundance of Particulate Matter] which results in decreased expression of NCAPH mRNA (PMID 37586242)
- [Air Pollutants results in increased abundance of Ozone] which affects the expression of NCAPH2 mRNA (PMID 35430440)
- [Air Pollutants results in increased abundance of Particulate Matter analog] which results in decreased expression of NCCRP1 mRNA (PMID 38156290)
- [Air Pollutants results in increased abundance of Particulate Matter] which results in decreased expression of NCCRP1 mRNA (PMID 38156290)
- [Smoke results in increased abundance of Air Pollutants] which results in decreased expression of NCCRP1 mRNA (PMID 38245732)
- [Air Pollutants results in increased abundance of Particulate Matter] which results in decreased expression of NCEH1 mRNA (PMID 37586242)
- [Air Pollutants results in increased abundance of Particulate Matter] which results in increased expression of NCF1 protein (PMID 37263574)
- [Vitamin B 6 co-treated with Vitamin B 12 co-treated with Folic Acid] inhibits the reaction [[Air Pollutants results in increased abundance of Particulate Matter] which results in increased expression of NCF1 protein] (PMID 37263574)
- [Air Pollutants results in increased abundance of Ozone] which results in increased expression of NCF2 mRNA (PMID 22196529)
- [Air Pollutants results in increased abundance of Particulate Matter] which results in increased expression of NCF2 mRNA (PMID 38156290)
- [Air Pollutants results in increased abundance of Ozone] which affects the expression of NCF4 mRNA (PMID 35430440)
- [Air Pollutants results in increased abundance of Particulate Matter] which results in decreased expression of NCK1 mRNA (PMID 37586242)
- [Smoke results in increased abundance of Air Pollutants] which results in decreased expression of NCK1 mRNA (PMID 38245732)
- [Air Pollutants results in increased abundance of Particulate Matter] which results in decreased expression of NCKAP1 mRNA (PMID 37586242)
- [Air Pollutants results in increased abundance of Ozone] which affects the expression of NCKAP1L mRNA (PMID 35430440)
- [Air Pollutants results in increased abundance of Ozone] which affects the expression of NCKAP5L mRNA (PMID 35430440)
- [Air Pollutants results in increased abundance of [Acrolein co-treated with methacrylaldehyde co-treated with alpha-pinene co-treated with Ozone]] which results in decreased expression of NCL mRNA (PMID 32699268)
- [Air Pollutants results in increased abundance of Ozone] which affects the expression of NCLN mRNA (PMID 35430440)
- [Air Pollutants results in increased abundance of [Acrolein co-treated with methacrylaldehyde co-treated with alpha-pinene co-treated with Ozone]] which results in decreased expression of NCOA2 mRNA (PMID 32699268)
- [Air Pollutants results in increased abundance of Particulate Matter] which results in decreased expression of NCOA4 mRNA (PMID 37586242)
- [Air Pollutants results in increased abundance of [Acrolein co-treated with methacrylaldehyde co-treated with alpha-pinene co-treated with Ozone]] which results in decreased expression of NCOR1 mRNA (PMID 32699268)
- [Air Pollutants results in increased abundance of [Acrolein co-treated with methacrylaldehyde co-treated with alpha-pinene co-treated with Ozone]] which results in decreased expression of and results in increased oxidation of NCOR2 mRNA (PMID 32699268)
- [Air Pollutants results in increased abundance of Particulate Matter] which results in increased expression of NCOR2 mRNA (PMID 37586242)
- [Air Pollutants results in increased abundance of Ozone] which affects the methylation of NCR1 gene (PMID 35835166)
- [Air Pollutants results in increased abundance of Particulate Matter analog] which results in increased expression of NCR3LG1 mRNA (PMID 38156290)
- [Air Pollutants results in increased abundance of Particulate Matter] which results in increased expression of NCR3LG1 mRNA (PMID 38156290)
- [Air Pollutants results in increased abundance of Particulate Matter] which results in increased expression of NCS1 mRNA (PMID 38156290)
- [Air Pollutants results in increased abundance of Particulate Matter] which results in decreased expression of ND1 mRNA (PMID 38200189)
- [Smoke results in increased abundance of Air Pollutants] which results in decreased expression of ND1 mRNA (PMID 38245732)
- [Air Pollutants results in increased abundance of Particulate Matter] which results in decreased expression of ND2 mRNA (PMID 38200189)
- [Smoke results in increased abundance of Air Pollutants] which results in decreased expression of ND2 mRNA (PMID 38245732)
- [Air Pollutants results in increased abundance of Particulate Matter] which results in decreased expression of ND3 mRNA (PMID 35653832, 38156290, 38200189)
- [Smoke results in increased abundance of Air Pollutants] which results in decreased expression of ND3 mRNA (PMID 38245732)
- [Air Pollutants results in increased abundance of Particulate Matter] which results in decreased expression of ND4 mRNA (PMID 38156290, 38200189)
- [Smoke results in increased abundance of Air Pollutants] which results in decreased expression of ND4 mRNA (PMID 38245732)
- [Air Pollutants results in increased abundance of Particulate Matter] which results in decreased expression of ND4L mRNA (PMID 38200189)
- [Smoke results in increased abundance of Air Pollutants] which results in decreased expression of ND4L mRNA (PMID 38245732)
- [Air Pollutants results in increased abundance of Particulate Matter] which results in decreased expression of ND5 mRNA (PMID 38200189)
- [Air Pollutants results in increased abundance of Particulate Matter] which results in increased mutagenesis of ND5 gene (PMID 34785263)
- [Smoke results in increased abundance of Air Pollutants] which results in decreased expression of ND5 mRNA (PMID 38245732)
- [Air Pollutants results in increased abundance of Particulate Matter analog] which results in decreased expression of ND6 mRNA (PMID 38156290)
- [Air Pollutants results in increased abundance of Particulate Matter] which results in decreased expression of ND6 mRNA (PMID 38156290, 38200189)
- [Air Pollutants results in increased abundance of Particulate Matter] which results in decreased expression of NDC1 mRNA (PMID 37586242)
- [Air Pollutants results in increased abundance of Particulate Matter] which results in decreased expression of NDC80 mRNA (PMID 37586242)
- [Air Pollutants results in increased abundance of [Acrolein co-treated with methacrylaldehyde co-treated with alpha-pinene co-treated with Ozone]] which results in increased expression of NDE1 mRNA (PMID 32699268)
- [Air Pollutants results in increased abundance of Ozone] which affects the expression of NDEL1 mRNA (PMID 35430440)
- [Air Pollutants results in increased abundance of Particulate Matter] which results in increased expression of NDEL1 mRNA (PMID 38156290)
- [Air Pollutants results in increased abundance of Particulate Matter] which results in decreased expression of NDFIP1 mRNA (PMID 37586242)
- [Air Pollutants results in increased abundance of Particulate Matter] which results in decreased expression of NDFIP2 mRNA (PMID 37586242)
- [Air Pollutants results in increased abundance of Particulate Matter] which results in decreased expression of NDN mRNA (PMID 37586242)
- [Air Pollutants results in increased abundance of Particulate Matter] which results in increased expression of NDNF mRNA (PMID 37586242)
- [Air Pollutants results in increased abundance of Ozone] which affects the expression of NDOR1 mRNA (PMID 35430440)
- [Air Pollutants results in increased abundance of Particulate Matter] which results in decreased expression of NDP mRNA (PMID 37586242)
- [Air Pollutants results in increased abundance of [Acrolein co-treated with methacrylaldehyde co-treated with alpha-pinene co-treated with Ozone]] which results in increased oxidation of NDRG1 mRNA (PMID 32699268)
- [Air Pollutants results in increased abundance of Particulate Matter] which results in increased expression of NDRG1 mRNA (PMID 38156290)
- [Air Pollutants results in increased abundance of Particulate Matter] which results in decreased expression of NDRG3 mRNA (PMID 38156290)
- [Air Pollutants results in increased abundance of Particulate Matter] which results in decreased expression of NDRG4 mRNA (PMID 38156290)
- [Air Pollutants results in increased abundance of Particulate Matter] which results in increased expression of NDRG4 mRNA (PMID 37586242)
- [Air Pollutants results in increased abundance of Ozone] which affects the expression of NDST2 mRNA (PMID 35430440)
- [Air Pollutants results in increased abundance of Particulate Matter] which results in decreased expression of NDST2 mRNA (PMID 38156290)
- [Air Pollutants results in increased abundance of Particulate Matter] which results in decreased expression of NDUFA1 mRNA (PMID 38156290)
- [Air Pollutants results in increased abundance of Particulate Matter] which results in increased expression of NDUFA1 mRNA (PMID 34015297)
- [Air Pollutants results in increased abundance of Particulate Matter] which affects the expression of NDUFA11 mRNA (PMID 35091019)
- [Air Pollutants results in increased abundance of Ozone] which affects the expression of NDUFA12 mRNA (PMID 35430440)
- [Air Pollutants results in increased abundance of Particulate Matter] which results in decreased expression of NDUFA12 mRNA (PMID 37586242)
- [Air Pollutants results in increased abundance of Ozone] which affects the expression of NDUFA13 mRNA (PMID 35430440)
- [Air Pollutants results in increased abundance of Particulate Matter] which results in decreased expression of NDUFA2 mRNA (PMID 38156290)
- [Air Pollutants results in increased abundance of Particulate Matter analog] which results in decreased expression of NDUFA3 mRNA (PMID 38156290)
- [Air Pollutants results in increased abundance of Particulate Matter] which results in decreased expression of NDUFA3 mRNA (PMID 38156290)
- [Air Pollutants results in increased abundance of Particulate Matter] which results in decreased expression of NDUFA5 mRNA (PMID 37586242)
- [Air Pollutants results in increased abundance of Ozone] which affects the expression of NDUFA7 mRNA (PMID 35430440)
- [Air Pollutants results in increased abundance of Particulate Matter] which results in decreased expression of NDUFAB1 mRNA (PMID 37586242)
- [Air Pollutants results in increased abundance of Particulate Matter] which results in decreased expression of NDUFAF1 mRNA (PMID 37586242)
- [Smoke results in increased abundance of Air Pollutants] which results in increased expression of NDUFAF3 mRNA (PMID 38245732)
- [Air Pollutants results in increased abundance of Particulate Matter] which results in decreased expression of NDUFAF4 mRNA (PMID 37586242)
- [Air Pollutants results in increased abundance of [Acrolein co-treated with methacrylaldehyde co-treated with alpha-pinene co-treated with Ozone]] which results in increased expression of NDUFAF8 mRNA (PMID 32699268)
- [Smoke results in increased abundance of Air Pollutants] which results in decreased expression of NDUFAF8 mRNA (PMID 38245732)
- [Air Pollutants results in increased abundance of Ozone] which affects the expression of NDUFB1 mRNA (PMID 35430440)
- [Air Pollutants results in increased abundance of Particulate Matter] which results in decreased expression of NDUFB1 mRNA (PMID 37586242)
- [Air Pollutants results in increased abundance of Particulate Matter] which results in decreased expression of NDUFB10 mRNA (PMID 38156290)
- [Air Pollutants results in increased abundance of Particulate Matter] which results in increased expression of NDUFB10 mRNA (PMID 34015297)
- [Air Pollutants results in increased abundance of Ozone] which affects the expression of NDUFB11 mRNA (PMID 35430440)
- [Air Pollutants results in increased abundance of Particulate Matter] which results in decreased expression of NDUFB2 mRNA (PMID 37586242)
- [Air Pollutants results in increased abundance of Ozone] which affects the expression of NDUFB3 mRNA (PMID 35430440)
- [Air Pollutants results in increased abundance of Particulate Matter] which results in decreased expression of NDUFB3 mRNA (PMID 37586242, 38156290)
